Curated chemical-gene interactions, Comparative Toxicogenomics Database
Organism: Mus musculus

The compound binds to protein:
- Sigmar1 (PMID 15099923)

Effects on cell and tissue processes:
- the compound analog results in increased negative regulation of cell population proliferation, in RAW 264.7 Cells (PMID 35489549)

Compound: Piperazines (MeSH D010879)
